# Nijmegen breakage syndrome
KEGG disease H01344
Category: Immune system disease

Nijmegen Breakage syndrome (NBS) is a rare autosomal recessive disorder characterized by microcephaly, growth retardation, immunodeficiency, radiosensitivity, and cancer predisposition. Due to a founder mutation in the NBN gene, the disease is encountered most frequently among Slavic populations. Recently, a disease due to RAD50 deficiency has been reported. The patient displayed symptoms similar to NBS, microcephaly, mental retardation, bird-like face, and short stature. The MRE11/RAD50/NBN (MRN) complex plays a key role in recognizing and signaling DNA double-strand breaks.

Genes:
(NBS) NBN (Nibrin) (nibrin)
(NBSLD) RAD50 (RAD50 double strand break repair protein)

Pathways:
Homologous recombination (hsa03440)
Non-homologous end-joining (hsa03450)

Networks:
Double-strand break repair (nt06506)

Parent group:
Immunodeficiency associated with DNA repair defects
Disorders of adaptive immunity
Primary immunodeficiency disease

Subgroups:
Nijmegen breakage syndrome-like disorder (NBSLD)

Classification:
Human diseases in ICD-11 classification > 04 Diseases of the immune system > Primary immunodeficiencies > 4A01  Primary immunodeficiencies due to disorders of adaptive immunity
Pathway-based classification of diseases > Replication and repair > nt06506  Double-strand break repair

Comment:
Disorder of DNA repair system

Cross-references:
ICD-11: 4A01.31
MeSH: D049932 C567767
OMIM: 251260 613078

References:
Chrzanowska KH et al. Nijmegen breakage syndrome (NBS). Orphanet J Rare Dis 7:13 (2012) PMID:22373003 [NBS]
Waltes R et al. Human RAD50 deficiency in a Nijmegen breakage syndrome-like disorder. Am J Hum Genet 84:605-16 (2009) PMID:19409520 [NBSLD]
